A biochemical reaction

## Equation
Phosphatidylcholine + H2O <=> 1-Acyl-sn-glycero-3-phosphocholine + Carboxylate

## Compounds
- H2O (C00001, H2O)
- Carboxylate (C00060, CO2R)
- Phosphatidylcholine (C00157, C10H18NO8PR2)
- 1-Acyl-sn-glycero-3-phosphocholine (C04230, C9H20NO7PR)

## Substrate-product pairs
- Phosphatidylcholine / 1-Acyl-sn-glycero-3-phosphocholine (RC00037)
- Carboxylate / Phosphatidylcholine (RC00094)

The reaction described above: phosphatidylcholine 2-acylhydrolase
KEGG reaction R01313

## Enzymes
- phospholipase A2 (EC 3.1.1.4)

## Cross-references
- RHEA: 15804
